Pathway figure: Mycobacterium tuberculosis phagosome damage and repair
Paper: Mycobacterium tuberculosis biology, pathogenicity, and interaction with the host. Digby F. Warner, et al. Nat Rev Microbiol. 2025 Dec;23(12). PMC7618155, F5
Text mining of the figure suggests these Homo sapiens genes: LRRK2, RAB20, ESX1

Caption: In macrophages, M. tuberculosis is initially localised in a phagosome. Through bacterial components such as the type VII secretion system (T7SS), ESX-1, the cell wall lipid phthiocerol dimycocerosate (PDIM), and other unknown factors, the bacilli damage the membrane of the phagosome and access the cytosol. This membrane damage triggers mechanisms in the host cell, including the kinase, LRRK2 and its substrate, the Rab GTPase Rab8, the TRAF-like E3 ubiquitin ligase E (TrafE) and the ESCRT-III machinery150 which attempt to repair the damage. These pathways are triggered by signals from the lumen such as calcium (Ca2+) leakage146 and the scrambling of sphingomyelin (SM) caused by early damage of the membrane143. Membrane damage also triggers condensate formation and stress granule plug formation, which stabilises the membrane140. Cytosolic proteins such as Galectin-3 (Gal3) and Galectin-8 (Gal8) recognise carbohydrate moieties exposed from the lumen of the phagosome146. These sensors lead to the recruitment of adaptor proteins that in turn recruit repair factors including the autophagy machinery. If the early damage proceeds further, then other repair mechanisms are engaged. These include endosomal fusion with the phagosome mediated by Rab20199, a small GTPase that regulates phagosome maturation and trafficking; ubiquitination of damaged membranes, which involves the addition of a small protein, ubiquitin, to damaged lysosomal proteins, marking them for degradation; recruitment of the autophagy machinery through adaptor proteins; and the transfer of lipids from the endoplasmic reticulum through OSBP, a lipid transporter that facilitates lipid transfer between membranes at sites of contact, after accumulation of PI4P, a key lipid regulator of membrane signalling and trafficking, on the phagosome membrane144. If the damage continues and the phagosomes are not repaired, M. tuberculosis will translocate to the cytosol. During phagosome damage, bacillary and phagosome luminal components leak directly into the cytosol. These include antigens for cross presentation via major histocompatibility complex (MHC) Class I and lysosomal enzymes such as cathepsins that modulate mitochondrial metabolism by degrading specific mitochondrial proteins151. LRRK2, leucine-rich repeat kinase 2; ESCRT-III, endosomal sorting complex required for transport; Ub, ubiquitin; PI4P, phosphatidylinositol-4-phosphate; OSBP, oxysterol-binding protein
